Organism: Salmonella newport (strain SL254)

Sub-pathway: GMP from guanine
Step 1 of 1: Xanthine-guanine phosphoribosyltransferase, gene gpt (SNSL254_A0356), UniProt B4SVV9, EC 2.4.2.-, 2.4.2.22
  guanine + 5-phospho-alpha-D-ribose 1-diphosphate => GMP + diphosphate [RHEA:25424]
  xanthine + 5-phospho-alpha-D-ribose 1-diphosphate => XMP + diphosphate [RHEA:10800]
  hypoxanthine + 5-phospho-alpha-D-ribose 1-diphosphate => IMP + diphosphate [RHEA:17973]
  Cofactors: Mg(2+)
  Location: Cell inner membrane; Peripheral membrane protein
  Evidence for the pathway: by sequence model

Pathway: GMP biosynthesis via salvage pathway (purine metabolism) in Salmonella newport (strain SL254).
